Possible Homo sapiens genes, matched automatically to the figure's text: ICAM1, VCAM1, IL1B, CD80, CD86, CD28, ICOS, CD40, FAS

Caption: Role of DCs in the pathogenesis of GVHD. (A) Recipient pretransplant conditioning results in target organ tissue damage, leading to the so-called “cytokine storm,” a progressive amplification of proinflammatory cytokine production and immune activation as inflammatory cytokines feed forward unabated. IL-1β, IL-6, and TNF-α are particularly implicated in this process. In addition to proinflammatory cytokines, conditioning-released damage-associated molecular patterns (DAMPS) and translocation of lipopolysaccharide in the intestine also lead to the activation of host and subsequently donor DCs, including epidermal LCs and dermal DCs in the skin. Mature DCs up-regulate MHC, costimulatory, and intercellular adhesion molecule expression. (B) DCs present host allo-Ag to donor T cells. Host DCs resistant to conditioning present alloAg via the direct pathway, whereas transplanted donor DCs present processed alloAg peptides on MHC syngeneic with donor T cells via the indirect pathway. Donor T-cell activation requires Ag presentation via MHC molecules to the T-cell Ag receptor (TCR), as well as stimulation via various costimulatory molecules. This interaction results in T-cell activation, proliferation, differentiation (Th1, Th2), migration to GVHD target organs, and secretion of various chemokines and cytokines, importantly IFN-γ and IL-2. (C) Cellular and inflammatory effectors lead to target organ tissue damage. CTLs mediate target cell apoptosis via interactions between TNF and TNF receptors, TRAIL (TNF-related apoptosis-inducing ligand)/TRAIL-R and Fas (CD95)/FasL interactions and release of cytotoxic mediators (perforin and granzyme). Recruited macrophages release TNF-α, IL-1, and NO, which also damage target cells. RT indicates radiation therapy; ICAM-1, intercellular adhesion molecule-1; VCAM-1, vascular cell adhesion molecule-1; ICOS, inducible costimulator; and NO, nitric oxide. (A-C) Professional illustrations by Alice Y. Chen.
Paper: Dendritic cells and regulation of graft-versus-host disease and graft-versus-leukemia activity. Elizabeth O. Stenger, et al. Blood. 2012 May 31;119(22):5088-5103. PMC3369606, F2
Pathway figure: Role of DCs in the pathogenesis of GVHD
